8-hydroxyfuranocoumarin (cpd29622) in ModelSEED biochemistry

formula C11H6O4, charge 0, mass 202.166

Synonyms: xanthotoxol

Formed in:
- Ficusin <=> 8-hydroxyfuranocoumarin (rxn28477)
Consumed in:
- 8-hydroxyfuranocoumarin <=> 5,8-dihydroxypsoralen (rxn28478)